Complex: WMM N6-adenosine-methyltransferase complex
Organism: Homo sapiens
Complex Portal accession: CPX-1605
Also called: WTAP-METTL3-METTL14 N6-adenosine-methyltransferase complex; WTAP-METTL3-METTL14 methyltransferase complex; WMM methyltransferase complex

An N6-methyltransferase complex that methylates adenosine residues (m6A) at the 5'-[AG]GAC-3' consensus sites of some mRNAs. M6A acts as a key regulator of mRNA stability, methylation is completed upon the release of mRNA into the nucleoplasm and promotes mRNA destabilization and degradation. See also related METT3-METTL14 sub-complex (CPX-21210). Regulates various processes such as the circadian clock, differentiation of embryonic, haematopoietic and spermatogonial stem cells as well as T-cells, cortical neurogenesis, response to DNA damage, and primary miRNA processing. TRIM28 (Q13263), HNRNPH proteins (P31943/P55795/P31942) and RBM15/RBM15B (Q96T37/Q8NDT2) have also been postulated to be members of or are associated with this complex.

Properties: METTL3 and METTL14 bind via 2 distinct but adjacent interfaces, the core of the interface is formed by strands beta4-beta5 and helix alpha4 of each MTase domain. METTL14 acts as the RNA-binding scaffold that recognizes the substrate aiding its binding to METTL3. mRNA binds METTL3 via two gates that are adjacent to the METTL14 binding interface. METTL3 is the catalytic subunit of the complex, whilst METTL14 has a degenerate active site and plays a non-catalytic role in maintaining complex integrity and substrate RNA binding. WTAP appears to serve as a regulatory subunit. VIRMA plays a role in mediating mRNA m6A methylation in the 3-prime UTR and near the stop codon. VIRMA may serve as a scaffold to hold WTAP/HAKAI/ZC3H13 together creating a suitable pocket to accommodate METTL3/METTL14 mainly through WTAP.

Gene Ontology: mRNA binding (GO:0003729); mRNA (2'-O-methyladenosine-N6-)-methyltransferase activity (GO:0016422); RNA N6-methyladenosine methyltransferase complex (GO:0036396); nucleus (GO:0005634)

Components:
1. the complex Methyltransferase complex, METTL3-METTL14 (CPX-21210), 1 copy
2. WTAP (Pre-mRNA-splicing regulator WTAP, UniProt Q15007), 1 copy
3. ZC3H13 (Zinc finger CCCH domain-containing protein 13, UniProt Q5T200)
4. VIRMA (Protein virilizer homolog, UniProt Q69YN4)
5. CBLL1 (E3 ubiquitin-protein ligase Hakai, UniProt Q75N03)

All protein subunits: CBLL1, METTL14, METTL3, VIRMA, WTAP, ZC3H13
EC: 2.1.1.62
Rhea reactions: RHEA:55584
PDB structures: 5IL0, 5IL1, 8PWA, 8PW9, 8PW8, 7OEK, 7O0M, 7O0L, 5L6E, 5K7U, 5TEY, 5L6D, 5K7W, 5K7M, 5IL2
hu.MAP: huMAP3_04383.1, huMAP3_01278.1, huMAP3_02379.1
Evidence: physical interaction evidence used in manual assertion (ECO:0000353); intact:EBI-20596263
References: PMID 29507755, PMID 24316715